Relations of Homo sapiens HYI-AS1 in Comparative Toxicogenomics Database, through Pathway Commons

HYI-AS1 is affected by S-(1,2-dichlorovinyl)-L-cysteine [PMID 35811015].